Bisdemethoxycurcumin
KEGG compound C17743

[Properties]
* Formula: C19H16O4
* Exact mass: 308.1049
* Mol weight: 308.33

[Reactions]
* p-Coumaroyl-diketide-CoA + p-Coumaroyl-CoA + H2O <=> Bisdemethoxycurcumin + 2 CoA + CO2 (R08807, EC 2.3.1.219)
* Bisdemethoxycurcumin <=> Demethoxycurcumin (R08811)
* 2 p-Coumaroyl-CoA + Malonyl-CoA + H2O <=> 3 CoA + Bisdemethoxycurcumin + 2 CO2 (R10233, EC 2.3.1.211)

[Pathways]
* Stilbenoid, diarylheptanoid and gingerol biosynthesis (map00945)
* Biosynthesis of secondary metabolites (map01110)

[Classification]
* Lipids > PK  Polyketides > PK15 Phenolic lipids > PK1502 Alkyl catechols and derivatives

[Cross-references]
* CAS: 24939-16-0
* PubChem: 96024070
* ChEBI: 228676 71045
* KNApSAcK: C00032769
